DNA methyltransferases (DNMTs) add a methyl group to the 5′ carbon of cytosine
Epigenetic Mechanisms may Underlie the Aetiology of Sex Differences in Mental Health Risk and Resilience. S. L. Kigar, et al. J Neuroendocrinol. ;25(11):1141-1150. PMC4428578, F2

DNA methyltransferases (DNMTs) add a methyl group to the 5′ carbon of cytosine. Methyl binding domain (MBD) proteins recognise this modification and recruit transcription factors to deacetylate histones and otherwise repress gene transcription. Alternatively, TET oxidation of 5-methylcytosine (5mC) leads to the formation of 5-hydroxymethylcytosine (5hmC), which can be further oxidised to 5-formylcytosine and 5-carboxycytosine (presumably these molecules can act as signalling scaffolds in their own right, although this remains to be seen). 5hmC can be deaminated by the activation-induced deaminase/apolipoprotein B mRNA editing cytokine (AID/APOBEC3) family, leading to base excision repair in an active DNA demethylation pathway. Alternatively, 5hmC can serve as an intermediate signalling molecule, recruiting unique transcriptional complexes or otherwise ‘priming’ for gene expression. BER, base excision repair; TET, ten eleven translocation.
